Organism: Homo sapiens

Regulation collected from pathway and interaction resources:
BIRC6+RPS27A complex activates [this gene product] [SIGNOR; PMID 34199813]
BIRC6+UBA52 complex activates [this gene product] [SIGNOR; PMID 34199813]
BIRC6+UBB complex activates [this gene product] [SIGNOR; PMID 34199813]
BIRC6+UBC complex activates [this gene product] [SIGNOR; PMID 34199813]
RPS27A+UBE2A complex activates [this gene product] [SIGNOR; PMID 34199813]
RPS27A+UBE2B complex activates [this gene product] [SIGNOR; PMID 34199813]
RPS27A+UBE2C complex activates [this gene product] [SIGNOR; PMID 34199813]
RPS27A+UBE2D1 complex activates [this gene product] [SIGNOR; PMID 34199813]
RPS27A+UBE2D2 complex activates [this gene product] [SIGNOR; PMID 34199813]
RPS27A+UBE2D3 complex activates [this gene product] [SIGNOR; PMID 34199813]
RPS27A+UBE2D4 complex activates [this gene product] [SIGNOR; PMID 34199813]
RPS27A+UBE2E1 complex activates [this gene product] [SIGNOR; PMID 34199813]
RPS27A+UBE2E2 complex activates [this gene product] [SIGNOR; PMID 34199813]
RPS27A+UBE2E3 complex activates [this gene product] [SIGNOR; PMID 34199813]
RPS27A+UBE2G1 complex activates [this gene product] [SIGNOR; PMID 34199813]
RPS27A+UBE2G2 complex activates [this gene product] [SIGNOR; PMID 34199813]
RPS27A+UBE2H complex activates [this gene product] [SIGNOR; PMID 34199813]
RPS27A+UBE2I complex activates [this gene product] [SIGNOR; PMID 34199813]
RPS27A+UBE2J1 complex activates [this gene product] [SIGNOR; PMID 34199813]
RPS27A+UBE2J2 complex activates [this gene product] [SIGNOR; PMID 34199813]
RPS27A+UBE2K complex activates [this gene product] [SIGNOR; PMID 34199813]
RPS27A+UBE2L3 complex activates [this gene product] [SIGNOR; PMID 34199813]
RPS27A+UBE2L5 complex activates [this gene product] [SIGNOR; PMID 34199813]
RPS27A+UBE2L6 complex activates [this gene product] [SIGNOR; PMID 34199813]
RPS27A+UBE2M complex activates [this gene product] [SIGNOR; PMID 34199813]
RPS27A+UBE2N complex activates [this gene product] [SIGNOR; PMID 34199813]
RPS27A+UBE2NL complex activates [this gene product] [SIGNOR; PMID 34199813]
RPS27A+UBE2Q1 complex activates [this gene product] [SIGNOR; PMID 34199813]
RPS27A+UBE2Q2 complex activates [this gene product] [SIGNOR; PMID 34199813]
RPS27A+UBE2R2 complex activates [this gene product] [SIGNOR; PMID 34199813]
RPS27A+UBE2S complex activates [this gene product] [SIGNOR; PMID 34199813]
RPS27A+UBE2T complex activates [this gene product] [SIGNOR; PMID 34199813]
RPS27A+UBE2U complex activates [this gene product] [SIGNOR; PMID 34199813]
RPS27A+UBE2V1 complex activates [this gene product] [SIGNOR; PMID 34199813]
RPS27A+UBE2V2 complex activates [this gene product] [SIGNOR; PMID 34199813]
RPS27A+UBE2W complex activates [this gene product] [SIGNOR; PMID 34199813]
RPS27A+UBE2Z complex activates [this gene product] [SIGNOR; PMID 34199813]
UBA52+UBE2A complex activates [this gene product] [SIGNOR; PMID 34199813]
UBA52+UBE2B complex activates [this gene product] [SIGNOR; PMID 34199813]
UBA52+UBE2C complex activates [this gene product] [SIGNOR; PMID 34199813]
UBA52+UBE2D1 complex activates [this gene product] [SIGNOR; PMID 34199813]
UBA52+UBE2D2 complex activates [this gene product] [SIGNOR; PMID 34199813]
UBA52+UBE2D3 complex activates [this gene product] [SIGNOR; PMID 34199813]
UBA52+UBE2D4 complex activates [this gene product] [SIGNOR; PMID 34199813]
UBA52+UBE2E1 complex activates [this gene product] [SIGNOR; PMID 34199813]
UBA52+UBE2E2 complex activates [this gene product] [SIGNOR; PMID 34199813]
UBA52+UBE2E3 complex activates [this gene product] [SIGNOR; PMID 34199813]
UBA52+UBE2G1 complex activates [this gene product] [SIGNOR; PMID 34199813]
UBA52+UBE2G2 complex activates [this gene product] [SIGNOR; PMID 34199813]
UBA52+UBE2H complex activates [this gene product] [SIGNOR; PMID 34199813]
UBA52+UBE2I complex activates [this gene product] [SIGNOR; PMID 34199813]
UBA52+UBE2J1 complex activates [this gene product] [SIGNOR; PMID 34199813]
UBA52+UBE2J2 complex activates [this gene product] [SIGNOR; PMID 34199813]
UBA52+UBE2K complex activates [this gene product] [SIGNOR; PMID 34199813]
UBA52+UBE2L3 complex activates [this gene product] [SIGNOR; PMID 34199813]
UBA52+UBE2L5 complex activates [this gene product] [SIGNOR; PMID 34199813]
UBA52+UBE2L6 complex activates [this gene product] [SIGNOR; PMID 34199813]
UBA52+UBE2M complex activates [this gene product] [SIGNOR; PMID 34199813]
UBA52+UBE2N complex activates [this gene product] [SIGNOR; PMID 34199813]
UBA52+UBE2NL complex activates [this gene product] [SIGNOR; PMID 34199813]
UBA52+UBE2Q1 complex activates [this gene product] [SIGNOR; PMID 34199813]
UBA52+UBE2Q2 complex activates [this gene product] [SIGNOR; PMID 34199813]
UBA52+UBE2R2 complex activates [this gene product] [SIGNOR; PMID 34199813]
UBA52+UBE2S complex activates [this gene product] [SIGNOR; PMID 34199813]
UBA52+UBE2T complex activates [this gene product] [SIGNOR; PMID 34199813]
UBA52+UBE2U complex activates [this gene product] [SIGNOR; PMID 34199813]
UBA52+UBE2V1 complex activates [this gene product] [SIGNOR; PMID 34199813]
UBA52+UBE2V2 complex activates [this gene product] [SIGNOR; PMID 34199813]
UBA52+UBE2W complex activates [this gene product] [SIGNOR; PMID 34199813]
UBA52+UBE2Z complex activates [this gene product] [SIGNOR; PMID 34199813]
UBB+UBE2A complex activates [this gene product] [SIGNOR; PMID 34199813]
UBB+UBE2B complex activates [this gene product] [SIGNOR; PMID 34199813]
UBB+UBE2C complex activates [this gene product] [SIGNOR; PMID 34199813]
UBB+UBE2D1 complex activates [this gene product] [SIGNOR; PMID 34199813]
UBB+UBE2D2 complex activates [this gene product] [SIGNOR; PMID 34199813]
UBB+UBE2D3 complex activates [this gene product] [SIGNOR; PMID 34199813]
UBB+UBE2D4 complex activates [this gene product] [SIGNOR; PMID 34199813]
UBB+UBE2E1 complex activates [this gene product] [SIGNOR; PMID 34199813]
UBB+UBE2E2 complex activates [this gene product] [SIGNOR; PMID 34199813]
UBB+UBE2E3 complex activates [this gene product] [SIGNOR; PMID 34199813]
UBB+UBE2G1 complex activates [this gene product] [SIGNOR; PMID 34199813]
UBB+UBE2G2 complex activates [this gene product] [SIGNOR; PMID 34199813]
UBB+UBE2H complex activates [this gene product] [SIGNOR; PMID 34199813]
UBB+UBE2I complex activates [this gene product] [SIGNOR; PMID 34199813]
UBB+UBE2J1 complex activates [this gene product] [SIGNOR; PMID 34199813]
UBB+UBE2J2 complex activates [this gene product] [SIGNOR; PMID 34199813]
UBB+UBE2K complex activates [this gene product] [SIGNOR; PMID 34199813]
UBB+UBE2L3 complex activates [this gene product] [SIGNOR; PMID 34199813]
UBB+UBE2L5 complex activates [this gene product] [SIGNOR; PMID 34199813]
UBB+UBE2L6 complex activates [this gene product] [SIGNOR; PMID 34199813]
UBB+UBE2M complex activates [this gene product] [SIGNOR; PMID 34199813]
UBB+UBE2N complex activates [this gene product] [SIGNOR; PMID 34199813]
UBB+UBE2NL complex activates [this gene product] [SIGNOR; PMID 34199813]
UBB+UBE2Q1 complex activates [this gene product] [SIGNOR; PMID 34199813]
UBB+UBE2Q2 complex activates [this gene product] [SIGNOR; PMID 34199813]
UBB+UBE2R2 complex activates [this gene product] [SIGNOR; PMID 34199813]
UBB+UBE2S complex activates [this gene product] [SIGNOR; PMID 34199813]
UBB+UBE2T complex activates [this gene product] [SIGNOR; PMID 34199813]
UBB+UBE2U complex activates [this gene product] [SIGNOR; PMID 34199813]
UBB+UBE2V1 complex activates [this gene product] [SIGNOR; PMID 34199813]
UBB+UBE2V2 complex activates [this gene product] [SIGNOR; PMID 34199813]
UBB+UBE2W complex activates [this gene product] [SIGNOR; PMID 34199813]
UBB+UBE2Z complex activates [this gene product] [SIGNOR; PMID 34199813]
UBC+UBE2A complex activates [this gene product] [SIGNOR; PMID 34199813]
UBC+UBE2B complex activates [this gene product] [SIGNOR; PMID 34199813]
UBC+UBE2C complex activates [this gene product] [SIGNOR; PMID 34199813]
UBC+UBE2D1 complex activates [this gene product] [SIGNOR; PMID 34199813]
UBC+UBE2D2 complex activates [this gene product] [SIGNOR; PMID 34199813]
UBC+UBE2D3 complex activates [this gene product] [SIGNOR; PMID 34199813]
UBC+UBE2D4 complex activates [this gene product] [SIGNOR; PMID 34199813]
UBC+UBE2E1 complex activates [this gene product] [SIGNOR; PMID 34199813]
UBC+UBE2E2 complex activates [this gene product] [SIGNOR; PMID 34199813]
UBC+UBE2E3 complex activates [this gene product] [SIGNOR; PMID 34199813]
UBC+UBE2G1 complex activates [this gene product] [SIGNOR; PMID 34199813]
UBC+UBE2G2 complex activates [this gene product] [SIGNOR; PMID 34199813]
UBC+UBE2H complex activates [this gene product] [SIGNOR; PMID 34199813]
UBC+UBE2I complex activates [this gene product] [SIGNOR; PMID 34199813]
UBC+UBE2J1 complex activates [this gene product] [SIGNOR; PMID 34199813]
UBC+UBE2J2 complex activates [this gene product] [SIGNOR; PMID 34199813]
UBC+UBE2K complex activates [this gene product] [SIGNOR; PMID 34199813]
UBC+UBE2L3 complex activates [this gene product] [SIGNOR; PMID 34199813]
UBC+UBE2L5 complex activates [this gene product] [SIGNOR; PMID 34199813]
UBC+UBE2L6 complex activates [this gene product] [SIGNOR; PMID 34199813]
UBC+UBE2M complex activates [this gene product] [SIGNOR; PMID 34199813]
UBC+UBE2N complex activates [this gene product] [SIGNOR; PMID 34199813]
UBC+UBE2NL complex activates [this gene product] [SIGNOR; PMID 34199813]
UBC+UBE2Q1 complex activates [this gene product] [SIGNOR; PMID 34199813]
UBC+UBE2Q2 complex activates [this gene product] [SIGNOR; PMID 34199813]
UBC+UBE2R2 complex activates [this gene product] [SIGNOR; PMID 34199813]
UBC+UBE2S complex activates [this gene product] [SIGNOR; PMID 34199813]
UBC+UBE2T complex activates [this gene product] [SIGNOR; PMID 34199813]
UBC+UBE2U complex activates [this gene product] [SIGNOR; PMID 34199813]
UBC+UBE2V1 complex activates [this gene product] [SIGNOR; PMID 34199813]
UBC+UBE2V2 complex activates [this gene product] [SIGNOR; PMID 34199813]
UBC+UBE2W complex activates [this gene product] [SIGNOR; PMID 34199813]
UBC+UBE2Z complex activates [this gene product] [SIGNOR; PMID 34199813]
Signalling regulators without a cited paper, each activates [this gene product]: NOTCH1, NOTCH2, NOTCH3, NOTCH4 [Wang]
Binding partners, no direction known: [this gene product] [HINT, HPRD; PMID 22411408, 24790097, 35037691, 36197986, 38076829, 12670957]; PARP9 [HINT, HPRD; PMID 12670957, 28525742, 32948590, 33961781, 35037691]; SPG21 [HuRI, IntAct; PMID 25416956, 32296183]; UBE2D1 [HINT, HPRD, Lit-BM-17, SPIKE; PMID 19818714, 35037691, 36197986, 12670957, 19549727]; UBE2D2 [HINT, HPRD, Lit-BM-17, SPIKE; PMID 19818714, 12670957, 19549727]; UBE2D3 [HPRD, Lit-BM-17, SPIKE; PMID 12670957, 19549727]

Intercellular roles and location: intracellular

Target: DTX3L
Identifier: Q8TDB6
Protein name: E3 ubiquitin-protein ligase DTX3L